beta-alanyl-CoA ammonia-lyase
Rhea reaction RHEA:12416

Enzyme classification: EC 4.3.1.6, beta-alanyl-CoA ammonia-lyase
Equation: beta-alanyl-CoA = acryloyl-CoA + NH4(+)
Left side:
- beta-alanyl-CoA [β-alanyl-CoA(3−)]: CHEBI:57362; formula C24H38N8O17P3S, charge -3; SMILES CC(C)(COP(=O)([O-])OP(=O)([O-])OC[C@H]1O[C@@H](n2cnc3c(N)ncnc32)[C@H](O)[C@@H]1OP(=O)([O-])[O-])[C@@H](O)C(=O)NCCC(=O)NCCSC(=O)CC[NH3+]
Right side:
- acryloyl-CoA [acryloyl-CoA(4−)]: CHEBI:57367; formula C24H34N7O17P3S, charge -4; SMILES C=CC(=O)SCCNC(=O)CCNC(=O)[C@H](O)C(C)(C)COP(=O)([O-])OP(=O)([O-])OC[C@H]1O[C@@H](n2cnc3c(N)ncnc32)[C@H](O)[C@@H]1OP(=O)([O-])[O-]
- NH4(+) [ammonium]: CHEBI:28938; formula H4N, charge 1; SMILES [NH4+]
Reaction SMILES (left to right): CC(C)(COP(=O)([O-])OP(=O)([O-])OC[C@H]1O[C@@H](N2C=NC3=C2N=CN=C3N)[C@H](O)[C@@H]1OP(=O)([O-])[O-])[C@@H](O)C(=O)NCCC(=O)NCCSC(=O)CC[NH3+]>>C=CC(=O)SCCNC(=O)CCNC(=O)[C@H](O)C(C)(C)COP(=O)([O-])OP(=O)([O-])OC[C@H]1O[C@@H](N2C=NC3=C2N=CN=C3N)[C@H](O)[C@@H]1OP(=O)([O-])[O-].[H][N+]([H])([H])[H]
Status: approved, chemically balanced.
Gene Ontology function: GO:0047698 beta-alanyl-CoA ammonia-lyase activity
Cross-references: MetaCyc BETA-ALANYL-COA-AMMONIA-LYASE-RXN; KEGG R03046
Comment: Published in: Stadtman, E.R. The enzymic synthesis of beta-alanyl coenzyme A. J. Am. Chem. Soc. 77 (1955) 5765–5766.
